Zolpidem
organism not stated, Comparative Toxicogenomics Database, MeSH D000077334

Zolpidem results in increased activity of protein:
- GABRA1 (PMID 16162846)

Interactions in context:
- CYP1A2 protein results in increased metabolism of Zolpidem (PMID 16449812)
- CYP2D6 protein results in increased metabolism of Zolpidem (PMID 16449812)
